6-phospho-beta-glucosidase BglB (bglB, b3721, UniProt P11988)

Organism: Escherichia coli K-12 MG1655
EC: 3.2.1.86
Location: Cytoplasmic
General function: Involved in hydrolase activity, hydrolyzing O-glycosyl compounds
Specific function: Can hydrolyze salicin and arbutin

Reactions:
Salicin 6-phosphate + Water => Glucose 6-phosphate + salicyl alcohol

Pathways:
Amino sugar and nucleotide sugar metabolism III (PW000895); Glycolysis / Gluconeogenesis (ec00010)

Metabolites:
6-Phospho-beta-D-glucosyl-(1,4)-D-glucose; Arbutin 6-phosphate; b-D-Glucose; beta-D-Glucose 6-phosphate; Cellobiose-6-phosphate; D-Glucose; Glucose 6-phosphate; Hydroquinone; Salicin 6-phosphate; Water; β-D-glucose 1-phosphate

Gene Ontology:
Function: binding; catalytic activity; cation binding; hydrolase activity; hydrolase activity, acting on glycosyl bonds; hydrolase activity, hydrolyzing O-glycosyl compounds; ion binding
Process: carbohydrate metabolic process; metabolic process; primary metabolic process

References:
PMID 9278503, PMID 3309161, PMID 7686882, PMID 16738553, PMID 3034860